ssuh2rs1 (ZFIN:ZDB-GENE-060929-994)
Organism: Danio rerio
Type: Gene Ontology causal activity model

Annotated activities:
- ssuh2rs1 acts causally upstream of or within odontogenesis [mutant phenotype: PMID 27680507]